MNXR149706: glycerol-3-phosphate 2-O-acyltransferase

Reaction: sn-glycerol 3-phosphate + an acyl-CoA = CoA + a 2-acyl-sn-glycerol 3-phosphate
Not balanced or not checked.
Compounds:
- sn-glycerol 3-phosphate (MNXM66; chebi:57597), C3H7O6P, charge -2, SMILES O=P([O-])([O-])OC[C@H](O)CO
- an acyl-CoA (MNXM729253; metacycM:ACYL-COA), C22H31N7O17P3S*, charge -4, SMILES [*]C(=O)SCCNC(=O)CCNC(=O)[C@H](O)C(C)(C)COP(=O)([O-])OP(=O)([O-])OC[C@H]1O[C@@H](N2C=NC3=C2N=CN=C3N)[C@H](O)[C@@H]1OP(=O)([O-])[O-]
- CoA (MNXM727276; chebi:57287), C21H32N7O16P3S, charge -4, SMILES CC(C)(COP(=O)([O-])OP(=O)([O-])OC[C@H]1O[C@@H](N2C=NC3=C2N=CN=C3N)[C@H](O)[C@@H]1OP(=O)([O-])[O-])[C@@H](O)C(=O)NCCC(=O)NCCS
- a 2-acyl-sn-glycerol 3-phosphate (MNXM729349; chebi:64982), C4H6O7P*, charge -2, SMILES [*]C(=O)O[C@H](CO)COP(=O)([O-])[O-]
EC numbers: 2.3.1.198 (glycerol-3-phosphate 2-O-acyltransferase)

The same reaction in each source database:
- MetaCyc RXN-13112: an acyl-CoA + sn-glycerol 3-phosphate => coenzyme A + a 1-lysophosphatidate
